What we have learnt from Drosophila model organism: the coordination between insulin signaling pathway and tumor cells
What we have learnt from Drosophila model organism: the coordination between insulin signaling pathway and tumor cells. Tang Weina, et al. Heliyon. 2022 Jul;8(7):e09957. PMC9304707, F2

A The relationship between the Insulin pathway and cancers. B The hyperactivation of Insulin signaling promotes tumorigenesis inside tumors. Insulin pathway can promote tumorigenesis by activating the TOR-eIF4E-S6K pathway and enhancing the insulin/PI3K signal, because during the process, tumor cell apoptosis is inhibited, Wingless/Wnt mitotic signal is activated, the expression of autophagy-related factor Atg 6/Beclin 1 and overexpression of InR, PI3K or S6K are promoted, and cell competition is initiated. Epigenetic factor such as Hdac3 may play a role in tumor growth via inhibiting InR or PI3K. C Insulin resistance induces cachexia in the healthy tissues. The IGF/Insulin pathway can be blocked in healthy tissues by tumor cells via Upd 3/JAK/STAT signaling and cytokine Impl2, which may lead to the wasting of cells and organs. The solid line represents a definite regulatory effect, while the dotted line represents a possible regulatory effect. Red refers to the names of certain components in mammals, green refers to the components or the names of the components in the Drosophila system, and black refers to the components, which share the same name in both mammals and Drosophila.

Text mining of the figure suggests these Drosophila melanogaster genes: HDAC3, InR, Egfr, Akt, tor, mTor, ras, S6k, ImpL2, upd3
Text mining of the figure suggests these Homo sapiens genes: HDAC3, EGFR, EIF4E
Text mining of the figure suggests these Mus musculus genes: Hdac3, Egfr, tor, ras, Eif4e
